Automatic matches of the figure's words to Homo sapiens gene names (unchecked): SMO, SHH, DHH, IHH, KRAS, GSK3B, MTOR, GLI1, GLI2, AKT1, ALOX5, BNIP3, GLI3, ALOX15, EIF2A, VMP1

Caption: Crosstalk between Hh signaling and autophagy based on current evidence. Green arrow: upregulate; Red line: inhibit; Box with dash line: both GLI1 and GLI2 were involved in Bnip3 inhibition. Gray arrows: dissociation of Bcl-2/Beclin1 complex.
Paper: Hedgehog Signaling Pathway and Autophagy in Cancer. Xian Zeng, et al. Int J Mol Sci. 2018 Aug;19(8):2279. PMC6121518, Figure 1
Pathway figure: Crosstalk between Hh signaling and autophagy based on current evidence
